Data on one enzyme class from the literature (BRENDA) (part 4 of 4)
Reaction: testosterone + NADP+ = androstenedione + NADPH + H+

Variants:
- A203V (inactive enzyme); Homo sapiens [Geissler 1994]
- E215D (inactive enzyme); Homo sapiens [Andersson 1996]
- F208I (inactive enzyme); Homo sapiens [Andersson 1996]
- M235V (inactive enzyme); Homo sapiens [Geissler 1994]
- P282L (inactive enzyme); Homo sapiens [Andersson 1996]
- R80I (mutant enzyme shows negligible conversion of androst-4-ene-3,17-dione to testosterone. The Km-value for androstenedione is 80fold higher than the KM-value for the wild-type enzyme); Homo sapiens [McKeever 2002]
- R80K (conversion of androst-4-ene-3,17-dione to testosterone is reduced as compared to wild-type enzyme. The Km-value for androstenedione is 3.5fold higher than the KM-value for the wild-type enzyme); Homo sapiens [McKeever 2002]
- R80L (conversion of androst-4-ene-3,17-dione to testosterone is strongly reduced as compared to wild-type enzyme. The Km-value for androstenedione is 21.6fold higher than the KM-value for the wild-type enzyme); Homo sapiens [McKeever 2002]
- R80M (mutant enzyme shows negligible conversion of androst-4-ene-3,17-dione to testosterone. The Km-value for androstenedione is 90.7fold higher than the KM-value for the wild-type enzyme); Homo sapiens [McKeever 2002]
- R80Q; Homo sapiens [Geissler 1994]
- R80Q (20% residual activity); Homo sapiens [Andersson 1996]
- R80Q (mutant enzyme shows negligible conversion of androst-4-ene-3,17-dione to testosterone. The Km-value for androstenedione is 61.5fold higher than the KM-value for the wild-type enzyme); Homo sapiens [McKeever 2002]
- R80Y (mutant enzyme shows negligible conversion of androst-4-ene-3,17-dione to testosterone. The Km-value for androstenedione is 85.1fold higher than the KM-value for the wild-type enzyme); Homo sapiens [McKeever 2002]
- S232L (inactive enzyme); Homo sapiens [Geissler 1994]
- S65L (inactive enzyme); Homo sapiens [Andersson 1996]
- V205E (inactive enzyme); Homo sapiens [Andersson 1996]

Subunits:
- monomer (1 * 35400, sucrose density gradient centrifugation); Sus scrofa [Inano 1986]

Molecular weight:
- 180000 Da (gel filtration); Rattus norvegicus [Inano 1986]
- 31000 Da (newly discovered isoenzyme, disc electrophoresis); Cavia porcellus [Kageura 1977]
- 34000 Da (disc gel electrophoresis); Sus scrofa [Inano 1986]
- 35400 Da (1 * 35400, sucrose density gradient centrifugation); Sus scrofa [Inano 1986]
- 35500 Da; Sus scrofa [Tamaoki 1975]
- 35500 Da (gel filtration); Sus scrofa [Inano 1986]
- 36500 Da; Sus scrofa [Inano 1980]
- 36500 Da (SDS-PAGE); Sus scrofa [Inano 1986]
- 39000 Da (newly discovered isoenzyme, gel filtration); Cavia porcellus [Kageura 1977]

pH optimum:
- 10 (sharp drop of activity above); Cavia porcellus [Endahl 1960]
- 10.2 (oxidation of benzene dihydrodiol, isoenzyme 2); Cavia porcellus [Hara 1985]
- 10.6 (oxidation of testosterone); Cavia porcellus [Kageura 1977]
- 10.8 (oxidation of benzene dihydrodiol, isoenzyme 1); Cavia porcellus [Hara 1985]
- 5.8 (addition of testosterone shifts optimal pH to 7.4-7.8); Homo sapiens [Oshima 1973]
- 6 (assay at); Homo sapiens [Amano 2015]
- 6.1 (reduction of androst-4-ene-3,17-dione); Cavia porcellus [Kageura 1977]
- 6.5 (assay at); Homo sapiens [Brozic 2006]
- 6.5-7.5 (at 37°C); Sus scrofa [Tamaoki 1975]
- 7.4 (assay at); Homo sapiens, Rattus norvegicus [Skarydova 2014, Roy 2015]
- 8.5 (at 50°C); Sus scrofa [Tamaoki 1975]

pH range:
- 4-9; Homo sapiens [Oshima 1973]
- 8.5-10.5; Cavia porcellus [Endahl 1960]

Temperature optimum:
- 22 °C (assay at); Homo sapiens [Amano 2015]
- 37 °C (assay at); Homo sapiens, Rattus norvegicus [Skarydova 2014, Roy 2015]
- 45 °C (sharp drop of activity above); Homo sapiens [Oshima 1973]
- 47 °C (classical enzyme); Cavia porcellus [Kageura 1977]
- 50 °C (in phosphate buffer at pH 7.4); Sus scrofa [Tamaoki 1975]
- 50 °C (newly discovered isoenzyme); Cavia porcellus [Kageura 1977]

Thermal stability:
- 57 °C (complete inactivation after 15 min); Cavia porcellus [Villee 1960]

Stability:
- very labile enzyme, loss of activity after storage for 2 weeks at -50°C; Rattus norvegicus [Inano 1986]

Storage:
- -20°C, 6 months, no loss of activity; Sus scrofa [Tamaoki 1975]
- 0-4°C, 100 mM sodium phosphate, pH 8.0, 0.05% 2-mercaptoethanol, 1 month, loss of 70% activity; Cavia porcellus [Kageura 1977]

Crystal structure:
- 10 ns molecular dynamics simulations of inhibitor bound to isofrom AKR1C3. Binding could induce conformational changes to both inhibitor and enzyme. The compound presumably assumes a stable, energetically favored, planar conformation; Homo sapiens [Brozic 2012]
- docking of inhibitors (2E)-3-(4-methylphenyl)-2-[4-(methylsulfonyl)phenyl]prop-2-enoic acid, (2E)-3-(4-ethylphenyl)-2-[4-(methylsulfonyl)phenyl]prop-2-enoic acid, (2E)-3-(4-bromophenyl)-2-[4-(methylsulfonyl)phenyl]prop-2-enoic acid and (2E)-3-[4-(methylsulfanyl)phenyl]-2-[4-(methylsulfonyl)phenyl]prop-2-enoic acid to crystal structure. Compounds occupy a similar position of the active site as the co-crystallized indomethacin, with the Aryl1 overlapping with the p-chlorobenzoyl moiety of the indomethacin and the Aryl2 overlapping with an indole part of the indomethacin; Homo sapiens [Gazvoda 2013]
- in complex with 3-phenoxybenzoic acid, to 1.68 A resolution, space group P212121; Homo sapiens [Jackson 2012]
- in complex with inhibitor 1-(4-[[(2R)-2-methylpiperidin-1-yl]sulfonyl]phenyl)-1,3-dihydro-2H-pyrrol-2-one. The 2-pyrrolidinone does not interact directly with residues in the oxyanion hole; Homo sapiens [Heinrich 2013]
- in complex with inhibitor 3-[[4-(trifluoromethyl)phenyl]amino]benzoic acid. Compound adopts a similar binding orientation as flufenamic acid, however, its phenylamino ring projects deeper into a subpocket and confers selectivity over the other AKR1C isoforms; Homo sapiens [Chen 2012]
- purified recombinant enzyme in ternary complex with NADP+ and one inhibitor, from inhibitors 1-6, 15 mg/ml protein in 10 mM potassium phosphate pH 7.4, 500 mM NaCl, 1 mM ethylenediaminetetraacetic acid, 1 mM dithiothreitol is mixed with crystallization solution containing 0.1 M sodium citrate, pH 5.5, 0.4 M ammonium acetate, 2.5% v/v 2-methyl-2,4-pentanediol, 22-30% w/v PEG 4000 for inhibitors 1-4, and containing 0.1 M HEPES pH 6.5, 0.2 M ammonium dihydrogen phosphate, 20-25% w/v PEG 3350 for inhibitors 5 and 6, X-ray diffraction structure determination analysis at 1.55-2.81 A resolution, modelling; Homo sapiens [Amano 2015]

Cloning:
- 17beta-hydroxysteroid dehydrogenase 3, expressed in human embryonic kidney 293 cells; Homo sapiens [Andersson 1996]
- expressed in LNCaP cells and in an 293-EBNA-based cell line; Homo sapiens [Day 2009]
- expression in Escherichia coli; Homo sapiens [Jackson 2012]
- expression in HEK-293 cell; Homo sapiens [Maltais 2011, Legeza 2013]
- expression in HeLa cell; Homo sapiens [Harada 2012b]
- expression of AKR1C3 in Eschericha coli; Homo sapiens [Brozic 2006]
- gene HSD17B3, recombinant expression in HEK-293 cells; Homo sapiens [Roy 2015]
- HEK-293 cells are transduced to express human HSD17B3. The system is also applicable to detect the conversion of 11-ketoandrostenedione to 11-ketotestosterone by HSD17B3; Homo sapiens [Yazawa 2020]
- LC540 cells stably overexpress the enzyme (17beta-HSD3); Homo sapiens [Cheng 2020]
- recombinant expression of C-terminally His6-tagged enzyme in Escherichia coli strain BL21(DE3); Homo sapiens [Amano 2015]

Purification:
- affinity chromatography on estrone-aminocaproate-Sepharose; Ovis aries [Inano 1986]
- ammonium sulfate, calcium phosphate gel, starch electrophoresis; Cavia porcellus [Villee 1960]
- ammonium sulfate, DEAE-cellulose, Sephadex G-100, CM-Sephadex, hydroxyapatite; Sus scrofa [Inano 1980]
- ammonium sulfate, Sephadex G-100, DEAE-cellulose, Bio-Gel P-100; Sus scrofa [Tamaoki 1975]
- ammonium sulfate, Sephadex G-100, Sephadex G-75, DEAE-cellulose, hydroxyapatite, newly discovered isoenzyme and classical enzyme; Cavia porcellus [Kageura 1977]
- recombinant C-terminally His6-tagged enzyme from Escherichia coli strain BL21(DE3) by nickel affinity and anion exchange chromatography, gel fitration, and ultrafiltration; Homo sapiens [Amano 2015]

Application:
- diagnostics (evaluation of 17beta-HSD3 enzymatic activity using androgen receptor-mediated transactivation is important for understanding and diagnosing the 46,XY disorder of sexual development caused by mutations of HSD17B3 genes which results in low testosterone production. A method is adapted that easily evaluates enzymatic activity of 17beta-HSD3 by quantifying the conversion from androstenedione to trestosterone using androgen receptor-mediated transactivation); Homo sapiens [Yazawa 2020]
- drug development (testosterone is converted to 5alpha-dihydrotestosterone, which is present at high concentrations in patients with castration resistant prostate cancer (CRPC). Inhibition of 17beta-HSD5 is therefore considered to be a promising therapy for treating CRPC. High-throughput inhibitor screening, overview); Homo sapiens [Amano 2015]
- medicine (exposure of HCT-15 cells to cisplatin results in aquisition of cisplatin resistance and concomitant induction of isoform AKR1C3 and aldo-keto reductase AKR1C1 expression. The resistance lowers the sensitivity toward cellular damages evoked by oxidative stress-derived aldehydes, 4-hydroxy-2-nonenal and 4-oxo-2-nonenal that are detoxified by AKR1C1 and AKR1C3. Overexpression of AKR1C1 or AKR1C3 in the parental HCT15 cells mitigates the cytotoxicity of the aldehydes and cisplatin. Knockdown of both AKR1C1 and AKR1C3 in the resistant cells or treatment of the cells with specific inhibitors of the aldo-keto reductases increases the sensitivity to ciplatin toxicity. Pretreatment of the resistant cells with proteasome inhibitor Z-Leu-Leu-Leu-al augments the cisplatin sensitization elicited by aldo-keto reductase inhibitors); Homo sapiens [Matsunaga 2013]
- medicine (positive isoform AKR1C3 immunoreactivity is extensively present in both adenocarcinoma and squamous cell carcinoma arising from the lung and the gastroesophageal junction. Isoform AKR1C3 immunoreactivity is absent in small cell carcinoma of the lung); Homo sapiens [Miller 2012]
- medicine uniform, diffuse, and strong expression of isoform AKR1C3 in normal endometrial epithelium but not in endometrial stromal cells. The expression of AKR1C3 is reduced in both hyperplastic and carcinomatous endometrial epithelium; Homo sapiens [Zakharov 2010]

IC50 (mM):
- 0.08 pH not specified in the publication, temperature not specified in the publication 3-((4-nitronaphthalen-1-yl)amino)benzoic acid; Homo sapiens [Chen 2012]

Enzyme: EC 1.1.1.64: testosterone 17beta-dehydrogenase (NADP+).
Names used:
- the enzyme belongs to the aldo-keto reductase family; Homo sapiens [Brozic 2006]
- 17beta-HSD; Rattus norvegicus [Parthasarathy 2008]
- 17beta-HSD 3; Homo sapiens, Danio rerio [Mindnich 2005]
- 17beta-HSD type 3; Homo sapiens [le Lain 2002, Yazawa 2020]
- 17beta-HSD type 5; Homo sapiens [Brozic 2006]
- 17beta-HSD-3; Homo sapiens [McKeever 2002]
- 17beta-HSD1; Homo sapiens [Moeller 2006]
- 17beta-HSD3; Rattus norvegicus, Homo sapiens [Lota 2006, Hu 2009, Day 2009, Maltais 2011, Harada 2012b, Djigoue 2013, Djigoue 2015, Roy 2015, Cheng 2020, Ning 2017]
- 17beta-HSD4; Homo sapiens [Moeller 2006]
- 17beta-HSD5; Homo sapiens [Amano 2015]
- 17beta-hydroxysteroid dehydrogenase; Homo sapiens, Rattus norvegicus [Moeller 2006, Parthasarathy 2008]
- 17beta-hydroxysteroid dehydrogenase 3; Homo sapiens, Rattus norvegicus [Hu 2009]
- 17beta-hydroxysteroid dehydrogenase type 3; Homo sapiens, Rattus norvegicus, Danio rerio [McKeever 2002, Lota 2006, Mindnich 2005, Day 2009, Djigoue 2013, Djigoue 2015, Roy 2015, Cheng 2020, Ning 2017]
- 17beta-hydroxysteroid dehydrogenase type 5; Homo sapiens [Brozic 2006, Nakamura 2009]
- 17beta-hydroxysteroid dehydrogenases type 3; Homo sapiens [Khan 2004]
- 17betaHSD3; Homo sapiens [Khan 2004]
- 3beta-hydroxysteroid dehydrogenase type 3; Homo sapiens [Harada 2012a]
- AKR1C3; Homo sapiens [Brozic 2006, Nakamura 2009, Jackson 2012, Adeniji 2011, Chen 2012, Heinrich 2013, Amano 2015, Skarydova 2014]
- HSD17B3; Rattus norvegicus, Homo sapiens [Roy 2015, Yazawa 2020]
- type 3 17beta-HSD; Homo sapiens, Rattus norvegicus, Canis lupus familiaris [Poirier 2003]
- type 3 17beta-hydroxysteroid dehydrogenase; Homo sapiens [Tchedam Ngatcha 2005]
- type 5 17beta-hydroxysteroid dehydrogenase; Homo sapiens [Amano 2015]
- type 5 beta-hydroxysteroid dehydrogenase; Homo sapiens [Adeniji 2011]

References:
[Villee 1960] Villee, C.A.; Spencer, J.M. Some properties of the pyridine nucleotide-specific 17beta-hydroxy steroid dehydrogenases of guinea pig liver (1960), J. Biol. Chem., 235, 3615-3619.
[Andersson 1996] Andersson, S.; Geissler, W.M.; Wu, L.; Davis, D.L.; Grumbach, M.M.; New, M.I.; Schwarz, H.P.; Blethen, S.L.; Mendoca.B.B.; Bloise, W.; Witchel, S.F.; Cutler, G.B.; Griffin, J.E.; Wilson, J.D.; Russell, D.W. Molecular genetics and pathophysiology of 17beta-hydroxysteroid dehydrogenase 3 deficiency (1996), J. Clin. Endocrinol., 81, 130-136.
[Geissler 1994] Geissler, W.M.; Davis, D.L.; Wu, L.; Bradshaw, K.D.; Patel, S.; Mendoca, B.B.; Elliston, K.O.; Wilson, J.D.; Russell, D.W.; Andersson, S. Male pseudohermaphroditism caused by mutations of testicular 17beta-hydroxysteroid dehydrogenase 3 (1994), Nature Genet., 7, 34-39.
[Inano 1986] Inano, H.; Tamaoki, B. Testicular 17beta-hydroxysteroid dehydrogenas: molecular properties and reaction mechanism (1986), Steroids, 48, 1-26.
[Hara 1985] Hara, A.; Hayashibara, M.; Nakayama, T.; Hasabe, K.; Usui, s.; Sawada, H. Guinea-pig liver testosterone 17beta-dehydrogenase (NADP+) and aldehyde reductase exhibit benzene dihydrodiol dehydrogenase activity (1985), Biochem. J., 225, 177-181.
[Inano 1980] Inano, H.; Tamaoki, B.; Hamana, K.; Nakagawa, H. Amino acid composition and immunochemical properties of porcine testicular 17beta-hydroxysteroid dehydrogenase (1980), J. Steroid Biochem., 13, 287-295.
[Kageura 1977] Kageura, E.; Toki, S. Purification and properties of a new testosterone 17beta-dehydrogenase (NADP+) from guinea-pig liver (1977), Biochem. J., 163, 401-407.
[Tamaoki 1975] Tamaoki, B-i.; Inano, H. Testicular 17beta-hydroxysteroid dehydrogenase: its distribution, purification and properties (1975), J. Steroid Biochem., 6, 361-363.
[Oshima 1973] Oshima, H.; Ochiai, K. On testicular 17beta-hydroxysteroid oxidoreductase product activation of testosterone formation from androstendione in vitro (1973), Biochim. Biophys. Acta, 306, 227-236.
[Endahl 1960] Endahl, G.L.; Kochakian, C.D.; Hamm, D. Separation of a triphosphopyridine nucleotide-specific from a diphosphopyridine nucleotide-specific 17beta-hydroxy-(testosterone)dehydrogenase of guinea-pig liver (1960), J. Biol. Chem., 235, 2792-2796.
[Khan 2004] Khan, N.; Sharma, K.K.; Andersson, S.; Auchus, R.J. Human 17beta-hydroxysteroid dehydrogenases types 1, 2, and 3 catalyze bi-directional equilibrium reactions, rather than unidirectional metabolism, in HEK-293 cells (2004), Arch. Biochem. Biophys., 429, 50-59.
[McKeever 2002] McKeever, B.M.; Hawkins, B.K.; Geissler, W.M.; Wu, L.; Sheridan, R.P.; Mosley, R.T.; Andersson, S. Amino acid substitution of arginine 80 in 17beta-hydroxysteroid dehydrogenase type 3 and its effect on NADPH cofactor binding and oxidation/reduction kinetics (2002), Biochim. Biophys. Acta, 1601, 29-37.
[Poirier 2003] Poirier, D. Inhibitors of 17beta-hydroxysteroid dehydrogenases (2003), Curr. Med. Chem., 10, 453-477.
[le Lain 2002] le Lain, R.; Barrell, K.J.; Saeed, G.S.; Nicholls, P.J.; Simons, C.; Kirby, A.; Smith, H.J. Some coumarins and triphenylethene derivatives as inhibitors of human testes microsomal 17beta-hydroxysteroid dehydrogenase (17beta-HSD type 3): further studies with tamoxifen on the rat testes microsomal enzyme (2002), J. Enzyme Inhib. Med. Chem., 17, 93-100.
[Lota 2006] Lota, R.K.; Dhanani, S.; Owen, C.P.; Ahmed, S. Synthesis, biochemical evaluation and rationalisation of the inhibitory activity of a series of 4-hydroxyphenyl ketones as potential inhibitors of 17beta-hydroxysteroid dehydrogenase type 3 (17beta-HSD3) (2006), Bioorg. Med. Chem. Lett., 16, 4519-4522.
[Tchedam Ngatcha 2005] Tchedam Ngatcha, B.; Luu-The, V.; Labrie, F.; Poirier, D. Androsterone 3alpha-ether-3beta-substituted and androsterone 3beta-substituted derivatives as inhibitors of type 3 17beta-hydroxysteroid dehydrogenase: chemical synthesis and structure-activity relationship (2005), J. Med. Chem., 48, 5257-5268.
[Mindnich 2005] Mindnich, R.; Haller, F.; Halbach, F.; Moeller, G.; Hrabe de Angelis, M.; Adamski, J. Androgen metabolism via 17beta-hydroxysteroid dehydrogenase type 3 in mammalian and non-mammalian vertebrates: comparison of the human and the zebrafish enzyme (2005), J. Mol. Endocrinol., 35, 305-316.
[Brozic 2006] Brozic, P.; Golob, B.; Gomboc, N.; Rizner, T.L.; Gobec, S. Cinnamic acids as new inhibitors of 17beta-hydroxysteroid dehydrogenase type 5 (AKR1C3) (2006), Mol. Cell. Endocrinol., 248, 233-235.
[Moeller 2006] Moeller, G.; Adamski, J. Multifunctionality of human 17beta-hydroxysteroid dehydrogenases (2006), Mol. Cell. Endocrinol., 248, 47-55.
[Parthasarathy 2008] Parthasarathy, C.; Balasubramanian, K. Effects of corticosterone deficiency and its replacement on Leydig cell steroidogenesis (2008), J. Cell. Biochem., 104, 1671-1683.
[Hu 2009] Hu, G.X.; Zhou, H.Y.; Li, X.W.; Chen, B.B.; Xiao, Y.C.; Lian, Q.Q.; Liang, G.; Kim, H.H.; Zheng, Z.Q.; Hardy, D.O.; Ge, R.S. The (+)- and (-)-gossypols potently inhibit both 3beta-hydroxysteroid dehydrogenase and 17beta-hydroxysteroid dehydrogenase 3 in human and rat testes (2009), J. Steroid Biochem. Mol. Biol., 115, 14-19.
[Day 2009] Day, J.M.; Tutill, H.J.; Foster, P.A.; Bailey, H.V.; Heaton, W.B.; Sharland, C.M.; Vicker, N.; Potter, B.V.; Purohit, A.; Reed, M.J. Development of hormone-dependent prostate cancer models for the evaluation of inhibitors of 17beta-hydroxysteroid dehydrogenase type 3 (2009), Mol. Cell. Endocrinol., 301, 251-258.
[Nakamura 2009] Nakamura, Y.; Hornsby, P.; Casson, P.; Morimoto, R.; Satoh, F.; Xing, Y.; Kennedy, M.; Sasano, H.; Rainey, W. Type 5 17ß-hydroxysteroid dehydrogenase (AKR1C3) contributes to testosterone production in the adrenal reticularis (2009), J. Clin. Endocrinol. Metab., 94, 2192-2198.
[Jackson 2012] Jackson, V.J.; Yosaatmadja, Y.; Flanagan, J.U.; Squire, C.J. Structure of AKR1C3 with 3-phenoxybenzoic acid bound (2012), Acta Crystallogr. Sect. F, 68, 409-413.
[Adeniji 2011] Adeniji, A.O.; Twenter, B.M.; Byrns, M.C.; Jin, Y.; Winkler, J.D.; Penning, T.M. Discovery of substituted 3-(phenylamino)benzoic acids as potent and selective inhibitors of type 5 17beta-hydroxysteroid dehydrogenase (AKR1C3) (2011), Bioorg. Med. Chem. Lett., 21, 1464-1468.
[Chen 2012] Chen, M.; Adeniji, A.O.; Twenter, B.M.; Winkler, J.D.; Christianson, D.W.; Penning, T.M. Crystal structures of AKR1C3 containing an N-(aryl)amino-benzoate inhibitor and a bifunctional AKR1C3 inhibitor and androgen receptor antagonist. Therapeutic leads for castrate resistant prostate cancer (2012), Bioorg. Med. Chem. Lett., 22, 3492-3497.
[Harada 2012a] Harada, K.; Kubo, H.; Tanaka, A.; Nishioka, K. Identification of oxazolidinediones and thiazolidinediones as potent 17beta-hydroxysteroid dehydrogenase type 3 inhibitors (2012), Bioorg. Med. Chem. Lett., 22, 504-507.
[Maltais 2011] Maltais, R.; Fournier, M.A.; Poirier, D. Development of 3-substituted-androsterone derivatives as potent inhibitors of 17beta-hydroxysteroid dehydrogenase type 3 (2011), Bioorg. Med. Chem., 19, 4652-4668.
[Harada 2012b] Harada, K.; Kubo, H.; Abe, J.; Haneta, M.; Conception, A.; Inoue, S.; Okada, S.; Nishioka, K. Discovery of potent and orally bioavailable 17beta-hydroxysteroid dehydrogenase type 3 inhibitors (2012), Bioorg. Med. Chem., 20, 3242-3254.
[Matsunaga 2013] Matsunaga, T.; Hojo, A.; Yamane, Y.; Endo, S.; El-Kabbani, O.; Hara, A. Pathophysiological roles of aldo-keto reductases (AKR1C1 and AKR1C3) in development of cisplatin resistance in human colon cancers (2013), Chem. Biol. Interact., 202, 234-242.
[Legeza 2013] Legeza, B.; Balazs, Z.; Nashev, L.G.; Odermatt, A. The microsomal enzyme 17beta-hydroxysteroid dehydrogenase 3 faces the cytoplasm and uses NADPH generated by glucose-6-phosphate dehydrogenase (2013), Endocrinology, 154, 205-213.
[Heinrich 2013] Heinrich, D.M.; Flanagan, J.U.; Jamieson, S.M.; Silva, S.; Rigoreau, L.J.; Trivier, E.; Raynham, T.; Turnbull, A.P.; Denny, W.A. Synthesis and structure-activity relationships for 1-(4-(piperidin-1-ylsulfonyl)phenyl)pyrrolidin-2-ones as novel non-carboxylate inhibitors of the aldo-keto reductase enzyme AKR1C3 (2013), Eur. J. Med. Chem., 62, 738-744.
[Gazvoda 2013] Gazvoda, M.; Beranic, N.; Turk, S.; Burja, B.; Kocevar, M.; Rizner, T.L.; Gobec, S.; Polanc, S. 2,3-diarylpropenoic acids as selective non-steroidal inhibitors of type-5 17?-hydroxysteroid dehydrogenase (AKR1C3) (2013), Eur. J. Med. Chem., 62, 89-97.
[Zakharov 2010] Zakharov, V.; Lin, H.K.; Azzarello, J.; McMeekin, S.; Moore, K.N.; Penning, T.M.; Fung, K.M. Suppressed expression of type 2 3alpha/type 5 17beta-hydroxysteroid dehydrogenase (AKR1C3) in endometrial hyperplasia and carcinoma (2010), Int. J. Clin. Exp. Pathol., 3, 608-617.
[Miller 2012] Miller, V.L.; Lin, H.K.; Murugan, P.; Fan, M.; Penning, T.M.; Brame, L.S.; Yang, Q.; Fung, K.M. Aldo-keto reductase family 1 member C3 (AKR1C3) is expressed in adenocarcinoma and squamous cell carcinoma but not small cell carcinoma (2012), Int. J. Clin. Exp. Pathol., 5, 278-289.
[Brozic 2012] Brozic, P.; Turk, S.; Adeniji, A.O.; Konc, J.; Janezic, D.; Penning, T.M.; Lanisnik Rizner, T.; Gobec, S. Selective inhibitors of aldo-keto reductases AKR1C1 and AKR1C3 discovered by virtual screening of a fragment library (2012), J. Med. Chem., 55, 7417-7424.
[Amano 2015] Amano, Y.; Yamaguchi, T.; Niimi, T.; Sakashita, H. Structures of complexes of type 5 17beta-hydroxysteroid dehydrogenase with structurally diverse inhibitors: insights into the conformational changes upon inhibitor binding (2015), Acta Crystallogr. Sect. D, 71, 918-927.
[Djigoue 2013] Djigoue, G.B.; Kenmogne, L.C.; Roy, J.; Poirier, D. Synthesis of 3-spiromorpholinone androsterone derivatives as inhibitors of 17beta-hydroxysteroid dehydrogenase type 3 (2013), Bioorg. Med. Chem. Lett., 23, 6360-6362.
[Djigoue 2015] Djigoue, G.B.; Kenmogne, L.C.; Roy, J.; Maltais, R.; Poirier, D. Design, chemical synthesis and biological evaluation of 3-spiromorpholinone/3-spirocarbamate androsterone derivatives as inhibitors of 17beta-hydroxysteroid dehydrogenase type 3 (2015), Bioorg. Med. Chem., 23, 5433-5451.
[Skarydova 2014] Skarydova, L.; Hofman, J.; Chlebek, J.; Havrankova, J.; Kosanova, K.; Skarka, A.; Hostalkova, A.; Plucha, T.; Cahlikova, L.; Wsol, V. Isoquinoline alkaloids as a novel type of AKR1C3 inhibitors (2014), J. Steroid Biochem. Mol. Biol., 143, 250-258.
[Roy 2015] Roy, J.; Fournier, M.A.; Maltais, R.; Kenmogne, L.C.; Poirier, D. Reprint of in vitro and in vivo evaluation of a 3beta-androsterone derivative as inhibitor of 17beta-hydroxysteroid dehydrogenase type 3 (2015), J. Steroid Biochem. Mol. Biol., 153, 170-178.
[Cheng 2020] Cheng, Y.; Yang, Y.; Wu, Y.; Wang, W.; Xiao, L.; Zhang, Y.; Tang, J.; Huang, Y.D.; Zhang, S.; Xiang, Q. The curcumin derivative, H10, suppresses hormone-dependent prostate cancer by inhibiting 17beta-hydroxysteroid dehydrogenase type 3 (2020), Front. Pharmacol., 11, 637 .
[Yazawa 2020] Yazawa, T.; Imamichi, Y.; Uwada, J.; Sekiguchi, T.; Mikami, D.; Kitano, T.; Ida, T.; Sato, T.; Nemoto, T.; Nagata, S.; Islam Khan, M.R.; Takahashi, S.; Ushikubi, F.; Suzuki, N.; Umezawa, A.; Taniguchi, T. Evaluation of 17beta-hydroxysteroid dehydrogenase activity using androgen receptor-mediated transactivation (2020), J. Steroid Biochem. Mol. Biol., 196, 105493 .
[Ning 2017] Ning, X.; Yang, Y.; Deng, H.; Zhang, Q.; Huang, Y.; Su, Z.; Fu, Y.; Xiang, Q.; Zhang, S. Development of 17beta-hydroxysteroid dehydrogenase type 3 as a target in hormone-dependent prostate cancer therapy (2017), Steroids, 121, 10-16 .